N-acetyl-beta-D-glucosaminyl-1,6-(N-acetyl-beta-D-glucosaminyl-1,3)-N-acetyl-D-galactosaminyl group (Homo sapiens): relations recorded in Recon X
These relations were computed from reaction records, so a cited paper may support only one of the underlying steps.

N-acetyl-beta-D-glucosaminyl-1,6-(N-acetyl-beta-D-glucosaminyl-1,3)-N-acetyl-D-galactosaminyl group is produced from N-acetyl-beta-D-glucosaminyl-(1->3)-N-acetyl-D-galactosaminyl group [PMID 9915862]; UDP-N-acetyl-alpha-D-glucosamine(2-) [PMID 9915862].
N-acetyl-beta-D-glucosaminyl-1,6-(N-acetyl-beta-D-glucosaminyl-1,3)-N-acetyl-D-galactosaminyl group is used to produce UDP(3-) [PMID 1903938, 3094506, 3144273, 9405390, 9435216, 10747980 and 1 more].
N-acetyl-beta-D-glucosaminyl-1,6-(N-acetyl-beta-D-glucosaminyl-1,3)-N-acetyl-D-galactosaminyl group reacts with UDP-D-galactose(2-) [PMID 1903938, 3094506, 3144273, 9405390, 9435216, 10747980 and 1 more].